PIP5K9, phosphatidyl inositol monophosphate 5 kinase (Arabidopsis thaliana)
============================================================

Lipid-related gene in the LIPID MAPS Proteome Database (LMP010805). Gene ID 820151. UniProt Q8L850.

Synonyms: phosphatidyl inositol monophosphate 5 kinase; PIP5K9
Alternate names: phosphatidyl inositol monophosphate 5 kinase
EC Number: 2.7.1.68
Catalytic Activity: ATP + 1-phosphatidyl-1D-myo-inositol 4- phosphate = ADP + 1-phosphatidyl-1D-myo-inositol 4,5-bisphosphate.
Function: Plays a role in sugar-mediated root development. Interaction with CINV1 induces repression of CINV1 activity and negative regulation of sugar-mediated root cell elongation. {ECO:0000269 PubMed:17220200}.
Induction: Transiently down-regulated by cold. {ECO:0000269 PubMed:17220200}.
Similarity: Contains 1 PIPK domain. {ECO:0000255 PROSITE- ProRule:PRU00781}.
Similarity: Contains 8 MORN repeats. {ECO:0000305}.
Subcellular Location: Membrane {ECO:0000305}; Peripheral membrane protein {ECO:0000305}. Nucleus.
Subunit: Interacts with CINV1. {ECO:0000269 PubMed:17220200}.
Tissue Specificity: Widely expressed. {ECO:0000269 PubMed:17220200}.
KEGG pathways: Endocytosis; Inositol phosphate metabolism
GO function: 1-phosphatidylinositol-4-phosphate 5-kinase activity (IEA); ATP binding (IEA)
GO process: carbohydrate metabolic process (IMP); cellular amino acid metabolic process (IMP)
GO component: cytosol (IDA); membrane (IDA); nucleus (IDA)
Domains: MORN motif; Phosphatidylinositol-4-phosphate 5-kinase; Phosphatidylinositol-4-phosphate 5-kinase, C-terminal; Phosphatidylinositol-4-phosphate 5-kinase, N-terminal domain; Phosphatidylinositol-4-phosphate 5-kinase, core; Phosphatidylinositol-4-phosphate 5-kinase, core, subgroup; Phosphatidylinositol-4-phosphate 5-kinase, plant